Equation: N(omega)-methyl-L-arginine + H2O = L-citrulline + methylamine
Participants:
- N(omega)-methyl-L-arginine [(2S)-2-ammonio-5-{[iminio(methylamino)methyl]amino}pentanoate]: CHEBI:114953; formula C7H17N4O2, charge 1; SMILES CNC(=[NH2+])NCCC[C@H]([NH3+])C(=O)[O-]
- H2O [water]: CHEBI:15377; formula H2O, charge 0; SMILES O
- L-citrulline [L-citrulline zwitterion]: CHEBI:57743; formula C6H13N3O3, charge 0; SMILES NC(=O)NCCC[C@H]([NH3+])C(=O)[O-]
- methylamine [methylammonium]: CHEBI:59338; formula CH6N, charge 1; SMILES C[NH3+]
Reaction SMILES (left to right): CNC(=[NH2+])NCCC[C@H]([NH3+])C(=O)[O-].[H]O[H]>>NC(=O)NCCC[C@H]([NH3+])C(=O)[O-].C[NH3+]
Status: approved, chemically balanced.

Enzymes curated in Swiss-Prot (7 proteins, 7 organisms):
- Bos taurus (Bovine): DDAH1 (P56965; experimental; PMID:9537995)
- Homo sapiens (Human): DDAH1 (O94760; physiological direction left-to-right; experimental; PMID:18171027, PMID:19663506)
- Mus musculus (Mouse): Ddah1 (Q9CWS0; physiological direction left-to-right; experimental; PMID:21493890)
- Mycobacterium tuberculosis (strain ATCC 25618 / H37Rv): Rv2323c (P71889; experimental; PMID:10510241)
- Pseudomonas aeruginosa (strain ATCC 15692 / DSM 22644 / CIP 104116 / JCM 14847 / LMG 12228 / 1C / PRS 101 / PAO1): PA1195 (Q9I4E3; experimental; PMID:10510241, PMID:16634643)
- Streptomyces coelicolor (strain ATCC BAA-471 / A3(2) / M145): ddaH (Q9X7M4; experimental; PMID:10510241)
- Rattus norvegicus (Rat): Ddah1 (O08557; by similarity)

Literature: PMID:9537995

Enzyme classification: EC 3.5.3.18, dimethylargininase
Rhea entry RHEA:25173.
